yhfA
Escherichia coli K-12 MG1655, RegulonDB 14.5

Location: 3485414-3485818, reverse strand
Promoter sequences: the transcription start is the capital letter

Genes in order:
1. yhfA (b3356): OsmC family protein YhfA

Transcription units:
- yhfA, from promoter yhfAp (sigma70), start -133 from yhfA, sequence gcacggtaatgtgacgtcctttgcatacatgcagtacatcaatgtattactgtagcatccTgactgttttagcatagcttt; activated by CRP-cyclic-AMP; repressed by CRP-cyclic-AMP. Strong evidence, PMID 1715982.
